A human disease entry

[Genes]
(SPG1) L1CAM (L1 cell adhesion molecule)
(SPG2) PLP1 (proteolipid protein 1)
(SPG3) ATL1 (atlastin GTPase 1)
(SPG4) SPAST (spastin)
(SPG5) CYP7B1 (cytochrome P450 family 7 subfamily B member 1)
(SPG6) NIPA1 (NIPA magnesium transporter 1)
(SPG7) SPG7 (SPG7 matrix AAA peptidase subunit, paraplegin)
(SPG8) WASHC5 (WASH complex subunit 5)
(SPG9A/9B) ALDH18A1 (aldehyde dehydrogenase 18 family member A1)
(SPG10) KIF5A (kinesin family member 5A)
(SPG11) SPG11 (SPG11 vesicle trafficking associated, spatacsin)
(SPG12) RTN2 (reticulon 2)
(SPG13) HSPD1 (heat shock protein family D (Hsp60) member 1)
(SPG15) ZFYVE26 (zinc finger FYVE-type containing 26)
(SPG17) BSCL2 (BSCL2 lipid droplet biogenesis associated, seipin)
(SPG18A/18B) ERLIN2 (ER lipid raft associated 2)
(SPG20) SPART (spartin)
(SPG21) SPG21 (SPG21 abhydrolase domain containing, maspardin)
(SPG23) DSTYK (dual serine/threonine and tyrosine protein kinase)
(SPG26) B4GALNT1 (beta-1,4-N-acetyl-galactosaminyltransferase 1)
(SPG28) DDHD1 (DDHD domain containing 1)
(SPG30A/30B) KIF1A (kinesin family member 1A)
(SPG31) REEP1 (receptor accessory protein 1)
(SPG33) ZFYVE27 (zinc finger FYVE-type containing 27)
(SPG35) FA2H (fatty acid 2-hydroxylase)
(SPG39) PNPLA6 (patatin like domain 6, lysophospholipase)
(SPG42) SLC33A1 (solute carrier family 33 member 1)
(SPG43) C19orf12 (chromosome 19 open reading frame 12)
(SPG44) GJC2 (gap junction protein gamma 2)
(SPG45) NT5C2 (5'-nucleotidase, cytosolic II)
(SPG46) GBA2 (glucosylceramidase beta 2)
(SPG47) AP4B1 (adaptor related protein complex 4 subunit beta 1)
(SPG48) AP5Z1 (adaptor related protein complex 5 subunit zeta 1)
(SPG49) TECPR2 (tectonin beta-propeller repeat containing 2)
(SPG50) AP4M1 (adaptor related protein complex 4 subunit mu 1)
(SPG51) AP4E1 (adaptor related protein complex 4 subunit epsilon 1)
(SPG52) AP4S1 (adaptor related protein complex 4 subunit sigma 1)
(SPG53) VPS37A (VPS37A subunit of ESCRT-I)
(SPG54) DDHD2 (DDHD domain containing 2)
(SPG55) MTRFR (mitochondrial translation release factor in rescue)
(SPG56) CYP2U1 (cytochrome P450 family 2 subfamily U member 1)
(SPG57) TFG (trafficking from ER to golgi regulator)
(SPG61) ARL6IP1 (ARL6 interacting reticulophagy regulator 1)
(SPG62) ERLIN1 (ER lipid raft associated 1)
(SPG63) AMPD2 (adenosine monophosphate deaminase 2)
(SPG64) ENTPD1 (ectonucleoside triphosphate diphosphohydrolase 1)
(SPG70) MARS1 (methionyl-tRNA synthetase 1)
(SPG72A/72B) REEP2 (receptor accessory protein 2)
(SPG73) CPT1C (carnitine palmitoyltransferase 1C)
(SPG74) IBA57 (iron-sulfur cluster assembly factor IBA57)
(SPG75) MAG (myelin associated glycoprotein)
(SPG76) CAPN1 (calpain 1)
(SPG77) FARS2 (phenylalanyl-tRNA synthetase 2, mitochondrial)
(SPG78) ATP13A2 (ATPase cation transporting 13A2)
(SPG79A/79B) UCHL1 (ubiquitin C-terminal hydrolase L1)
(SPG80) UBAP1 (ubiquitin associated protein 1)
(SPG81) SELENOI (selenoprotein I)
(SPG82) PCYT2 (phosphate cytidylyltransferase 2, ethanolamine)
(SPG83) HPDL (4-hydroxyphenylpyruvate dioxygenase like)
(SPG84) PI4KA (phosphatidylinositol 4-kinase alpha)
(SPG85) RNF170 (ring finger protein 170)
(SPG86) ABHD16A (abhydrolase domain containing 16A, phospholipase)
(SPG87) TMEM63C (transmembrane protein 63C)
(SPG88) KPNA3 (karyopherin subunit alpha 3)
(SPG89) AMFR (autocrine motility factor receptor)
(SPG90A/90B) SPTSSA (serine palmitoyltransferase small subunit A)
(SPG91) SPTAN1 (spectrin alpha, non-erythrocytic 1)
(SPG92) FICD (FIC domain protein adenylyltransferase)
(SPG93) NFU1 (NFU1 iron-sulfur cluster scaffold)

[Pathways]
Endocytosis (hsa04144)
Lysosome (hsa04142)
Glycerophospholipid metabolism (hsa00564)
Purine metabolism (hsa00230)
Cytoskeleton in muscle cells (hsa04820)
IGSF CAM signaling (hsa04517)

[Networks]
Cytoskeleton in muscle cells (nt06539)
Cytoskeleton in neurons (nt06541)
Neuroactive ligand signaling (nt06544)
Cornified envelope formation (nt06545)
IgSF CAM signaling (nt06546)
Lysosome biogenesis (nt06550)
Integrated stress response (ISR) signaling pathway (nt06552)

Name of this disease: Hereditary spastic paraplegia
KEGG disease H00266
Category: Nervous system disease

Hereditary spastic paraplegias (SPG) are a group of clinically and genetically diverse disorders characterized by progressive distal limb weakness and lower extremity spasticity.

[Subgroups]
MASA syndrome

[Classification]
Human diseases in ICD-11 classification > 08 Diseases of the nervous system > Spinal cord disorders excluding trauma > 8B44  Degenerative myelopathic disorders
Pathway-based classification of diseases > Signal transduction > nt06544  Neuroactive ligand signaling
Pathway-based classification of diseases > Cellular processes > nt06546  IgSF CAM signaling
Pathway-based classification of diseases > Cellular processes > nt06550  Lysosome biogenesis
Pathway-based classification of diseases > Cellular processes > nt06539  Cytoskeleton in muscle cells
Pathway-based classification of diseases > Cellular processes > nt06541  Cytoskeleton in neurons
Pathway-based classification of diseases > Cellular processes > nt06545  Cornified envelope formation
Pathway-based classification of diseases > Cellular processes > nt06552  Integrated stress response (ISR) signaling pathway

[Cross-references]
ICD-11: 8B44.0
MeSH: D015419
OMIM: 303350 312920 182600 182601 270800 600363 607259 603563 601162 616586 604187 604360 604805 605280 270700 270685 620512 611225 275900 248900 270750 609195 609340 610357 620607 610250 610244 612319 612020 612539 615043 613206 613162 614409 614066 613647 615031 612936 613744 614067 614898 615033 615035 615030 615658 615685 615681 615686 615683 620323 615625 620606 616282 616451 616680 616907 617046 617225 620221 615491 618418 618768 618770 619027 619621 619686 619735 619966 620106 620379 620416 620417 620538 620911 620938

[References]
Salinas S et al. Hereditary spastic paraplegia: clinical features and pathogenetic mechanisms. Lancet Neurol 7:1127-38 (2008) doi:10.1016/S1474-4422(08)70258-8
Fink JK. Hereditary spastic paraplegia. Curr Neurol Neurosci Rep 6:65-76 (2006) doi:10.1007/s11910-996-0011-1
Fink JK. Advances in the hereditary spastic paraplegias. Exp Neurol 184 Suppl 1:S106-10 (2003) doi:10.1016/j.expneurol.2003.08.005
Jouet M et al. X-linked spastic paraplegia (SPG1), MASA syndrome and X-linked hydrocephalus result from mutations in the L1 gene. Nat Genet 7:402-7 (1994) PMID:7920659 [SPG1]
Saugier-Veber P et al. X-linked spastic paraplegia and Pelizaeus-Merzbacher disease are allelic disorders at the proteolipid protein locus. Nat Genet 6:257-62 (1994) PMID:8012387 [SPG2]
Zhao X et al. Mutations in a newly identified GTPase gene cause autosomal dominant hereditary spastic paraplegia. Nat Genet 29:326-31 (2001) PMID:11685207 [SPG3]
Hazan J et al. Spastin, a new AAA protein, is altered in the most frequent form of autosomal dominant spastic paraplegia. Nat Genet 23:296-303 (1999) PMID:10610178 [SPG4]
Tsaousidou MK et al. Sequence alterations within CYP7B1 implicate defective cholesterol homeostasis in motor-neuron degeneration. Am J Hum Genet 82:510-5 (2008) PMID:18252231 [SPG5]
Rainier S et al. NIPA1 gene mutations cause autosomal dominant hereditary spastic paraplegia (SPG6). Am J Hum Genet 73:967-71 (2003) PMID:14508710 [SPG6]
Casari G et al. Spastic paraplegia and OXPHOS impairment caused by mutations in paraplegin, a nuclear-encoded mitochondrial metalloprotease. Cell 93:973-83 (1998) PMID:9635427 [SPG7]
Valdmanis PN et al. Mutations in the KIAA0196 gene at the SPG8 locus cause hereditary spastic paraplegia. Am J Hum Genet 80:152-61 (2007) PMID:17160902 [SPG8]
Coutelier M et al. Alteration of ornithine metabolism leads to dominant and recessive hereditary spastic paraplegia. Brain 138:2191-205 (2015) PMID:26026163 [SPG9A/9B]
Reid E et al. A kinesin heavy chain (KIF5A) mutation in hereditary spastic paraplegia (SPG10). Am J Hum Genet 71:1189-94 (2002) PMID:12355402 [SPG10]
Stevanin G et al. Mutations in SPG11, encoding spatacsin, are a major cause of spastic paraplegia with thin corpus callosum. Nat Genet 39:366-72 (2007) PMID:17322883 [SPG11]
Montenegro G et al. Mutations in the ER-shaping protein reticulon 2 cause the axon-degenerative disorder hereditary spastic paraplegia type 12. J Clin Invest 122:538-44 (2012) PMID:22232211 [SPG12]
Hansen JJ et al. Hereditary spastic paraplegia SPG13 is associated with a mutation in the gene encoding the mitochondrial chaperonin Hsp60. Am J Hum Genet 70:1328-32 (2002) PMID:11898127 [SPG13]
Hanein S et al. Identification of the SPG15 gene, encoding spastizin, as a frequent cause of complicated autosomal-recessive spastic paraplegia, including Kjellin syndrome. Am J Hum Genet 82:992-1002 (2008) PMID:18394578 [SPG15]
Windpassinger C et al. Heterozygous missense mutations in BSCL2 are associated with distal hereditary motor neuropathy and Silver syndrome. Nat Genet 36:271-6 (2004) PMID:14981520 [SPG17]
Rydning SL et al. A novel heterozygous variant in ERLIN2 causes autosomal dominant pure hereditary spastic paraplegia. Eur J Neurol 25:943-e71 (2018) PMID:29528531 [SPG18A]
Al-Saif A et al. Loss of ERLIN2 function leads to juvenile primary lateral sclerosis. Ann Neurol 72:510-6 (2012) PMID:23109145 [SPG18B]
Patel H et al. SPG20 is mutated in Troyer syndrome, an hereditary spastic paraplegia. Nat Genet 31:347-8 (2002) PMID:12134148 [SPG20]
Simpson MA et al. Maspardin is mutated in mast syndrome, a complicated form of hereditary spastic paraplegia associated with dementia. Am J Hum Genet 73:1147-56 (2003) PMID:14564668 [SPG21]
Lee JYW et al. Large Intragenic Deletion in DSTYK Underlies Autosomal-Recessive Complicated Spastic Paraparesis, SPG23. Am J Hum Genet 100:364-370 (2017) PMID:28157540 [SPG23]
Boukhris A et al. Alteration of ganglioside biosynthesis responsible for complex hereditary spastic paraplegia. Am J Hum Genet 93:118-23 (2013) PMID:23746551 [SPG26]
Bouslam N et al. Mapping of a new form of pure autosomal recessive spastic paraplegia (SPG28). Ann Neurol 57:567-71 (2005) PMID:15786464 [SPG28]
Erlich Y et al. Exome sequencing and disease-network analysis of a single family implicate a mutation in KIF1A in hereditary spastic paraparesis. Genome Res 21:658-64 (2011) PMID:21487076 [SPG30]
Zuchner S et al. Mutations in the novel mitochondrial protein REEP1 cause hereditary spastic paraplegia type 31. Am J Hum Genet 79:365-9 (2006) PMID:16826527 [SPG31]
Mannan AU et al. ZFYVE27 (SPG33), a novel spastin-binding protein, is mutated in hereditary spastic paraplegia. Am J Hum Genet 79:351-7 (2006) PMID:16826525 [SPG33]
Edvardson S et al. Mutations in the fatty acid 2-hydroxylase gene are associated with leukodystrophy with spastic paraparesis and dystonia. Am J Hum Genet 83:643-8 (2008) PMID:19068277 [SPG35]
Rainier S et al. Neuropathy target esterase gene mutations cause motor neuron disease. Am J Hum Genet 82:780-5 (2008) PMID:18313024 [SPG39]
Lin P et al. A missense mutation in SLC33A1, which encodes the acetyl-CoA transporter, causes autosomal-dominant spastic paraplegia (SPG42). Am J Hum Genet 83:752-9 (2008) PMID:19061983 [SPG42]
Landoure G et al. Hereditary spastic paraplegia type 43 (SPG43) is caused by mutation in C19orf12. Hum Mutat 34:1357-60 (2013) PMID:23857908 [SPG43]
Orthmann-Murphy JL et al. Hereditary spastic paraplegia is a novel phenotype for GJA12/GJC2 mutations. Brain 132:426-38 (2009) PMID:19056803 [SPG44]
Novarino G et al. Exome sequencing links corticospinal motor neuron disease to common neurodegenerative disorders. Science 343:506-511 (2014) PMID:24482476 [SPG45_61_62_63_64_70]
Martin E et al. Loss of function of glucocerebrosidase GBA2 is responsible for motor neuron defects in hereditary spastic paraplegia. Am J Hum Genet 92:238-44 (2013) PMID:23332916 [SPG46]
Abou Jamra R et al. Adaptor protein complex 4 deficiency causes severe autosomal-recessive intellectual disability, progressive spastic paraplegia, shy character, and short stature. Am J Hum Genet 88:788-795 (2011) PMID:21620353 [SPG47_51_52]
Slabicki M et al. A genome-scale DNA repair RNAi screen identifies SPG48 as a novel gene associated with hereditary spastic paraplegia. PLoS Biol 8:e1000408 (2010) PMID:20613862 [SPG48]
Oz-Levi D et al. Mutation in TECPR2 reveals a role for autophagy in hereditary spastic paraparesis. Am J Hum Genet 91:1065-72 (2012) PMID:23176824 [SPG49]
Verkerk AJ et al. Mutation in the AP4M1 gene provides a model for neuroaxonal injury in cerebral palsy. Am J Hum Genet 85:40-52 (2009) PMID:19559397 [SPG50]
Zivony-Elboum Y et al. A founder mutation in Vps37A causes autosomal recessive complex hereditary spastic paraparesis. J Med Genet 49:462-72 (2012) PMID:22717650 [SPG53]
Schuurs-Hoeijmakers JH et al. Mutations in DDHD2, encoding an intracellular phospholipase A(1), cause a recessive form of complex hereditary spastic paraplegia. Am J Hum Genet 91:1073-81 (2012) PMID:23176823 [SPG54]
Shimazaki H et al. A homozygous mutation of C12orf65 causes spastic paraplegia with optic atrophy and neuropathy (SPG55). J Med Genet 49:777-84 (2012) PMID:23188110 [SPG55]
Tesson C et al. Alteration of fatty-acid-metabolizing enzymes affects mitochondrial form and function in hereditary spastic paraplegia. Am J Hum Genet 91:1051-64 (2012) PMID:23176821 [SPG56]
Beetz C et al. Inhibition of TFG function causes hereditary axon degeneration by impairing endoplasmic reticulum structure. Proc Natl Acad Sci U S A 110:5091-6 (2013) PMID:23479643 [SPG57]
Esteves T et al. Loss of association of REEP2 with membranes leads to hereditary spastic paraplegia. Am J Hum Genet 94:268-77 (2014) PMID:24388663 [SPG72A SPG72B]
Rinaldi C et al. Mutation in CPT1C Associated With Pure Autosomal Dominant Spastic Paraplegia. JAMA Neurol 72:561-70 (2015) PMID:25751282 [SPG73]
Lossos A et al. Fe/S protein assembly gene IBA57 mutation causes hereditary spastic paraplegia. Neurology 84:659-67 (2015) PMID:25609768 [SPG74]
Lossos A et al. Myelin-associated glycoprotein gene mutation causes Pelizaeus-Merzbacher disease-like disorder. Brain 138:2521-36 (2015) PMID:26179919 [SPG75]
Gan-Or Z et al. Mutations in CAPN1 Cause Autosomal-Recessive Hereditary Spastic Paraplegia. Am J Hum Genet 98:1038-1046 (2016) PMID:27153400 [SPG76]
Yang Y et al. A Newly Identified Missense Mutation in FARS2 Causes Autosomal-Recessive Spastic Paraplegia. Hum Mutat 37:165-9 (2016) PMID:26553276 [SPG77]
Kara E et al. Genetic and phenotypic characterization of complex hereditary spastic paraplegia. Brain 139:1904-18 (2016) PMID:27217339 [SPG78]
Park J et al. Heterozygous UCHL1 loss-of-function variants cause a neurodegenerative disorder with spasticity, ataxia, neuropathy, and optic atrophy. Genet Med 24:2079-2090 (2022) PMID:35986737 [SPG79A]
Bilguvar K et al. Recessive loss of function of the neuronal ubiquitin hydrolase UCHL1 leads to early-onset progressive neurodegeneration. Proc Natl Acad Sci U S A 110:3489-94 (2013) PMID:23359680 [SPG79B]
Farazi Fard MA et al. Truncating Mutations in UBAP1 Cause Hereditary Spastic Paraplegia. Am J Hum Genet 104:767-773 (2019) PMID:30929741 [SPG80]
Ahmed MY et al. A mutation of EPT1 (SELENOI) underlies a new disorder of Kennedy pathway phospholipid biosynthesis. Brain 140:547-554 (2017) PMID:28052917 [SPG81]
Vaz FM et al. Mutations in PCYT2 disrupt etherlipid biosynthesis and cause a complex hereditary spastic paraplegia. Brain 142:3382-3397 (2019) PMID:31637422 [SPG82]
Husain RA et al. Bi-allelic HPDL Variants Cause a Neurodegenerative Disease Ranging from Neonatal Encephalopathy to Adolescent-Onset Spastic Paraplegia. Am J Hum Genet 107:364-373 (2020) PMID:32707086 [SPG83]
Verdura E et al. Biallelic PI4KA variants cause a novel neurodevelopmental syndrome with hypomyelinating leukodystrophy. Brain 144:2659-2669 (2021) PMID:34415322 [SPG84]
Wagner M et al. Bi-allelic variants in RNF170 are associated with hereditary spastic paraplegia. Nat Commun 10:4790 (2019) PMID:31636353 [SPG85]
Yahia A et al. Pathogenic Variants in ABHD16A Cause a Novel Psychomotor Developmental Disorder With Spastic Paraplegia. Front Neurol 12:720201 (2021) PMID:34489854 [SPG86]
Tabara LC et al. TMEM63C mutations cause mitochondrial morphology defects and underlie hereditary spastic paraplegia. Brain 145:3095-3107 (2022) PMID:35718349 [SPG87]
Schob C et al. Dominant KPNA3 Mutations Cause Infantile-Onset Hereditary Spastic Paraplegia. Ann Neurol 90:738-750 (2021) PMID:34564892 [SPG88]
Deng R et al. AMFR dysfunction causes autosomal recessive spastic paraplegia in human that is amenable to statin treatment in a preclinical model. Acta Neuropathol 146:353-368 (2023) PMID:37119330 [SPG89]
Srivastava S et al. SPTSSA variants alter sphingolipid synthesis and cause a complex hereditary spastic paraplegia. Brain 146:1420-1435 (2023) PMID:36718090 [SPG90A SPG90B]
Van de Vondel L et al. De Novo and Dominantly Inherited SPTAN1 Mutations Cause Spastic Paraplegia and Cerebellar Ataxia. Mov Disord 37:1175-1186 (2022) PMID:35150594 [SPG91]
Rebelo AP et al. BiP inactivation due to loss of the deAMPylation function of FICD causes a motor neuron disease. Genet Med 24:2487-2500 (2022) PMID:36136088 [SPG92]
Kaiyrzhanov R et al. Phenotypic continuum of NFU1-related disorders. Ann Clin Transl Neurol 9:2025-2035 (2022) PMID:36256512 [SPG93]
